MVK (mevalonate kinase)
Signalling relations curated in SPIKE. Organism: Homo sapiens.

Interacts with: MVK (Y2H) [PMID 16189514]; MVK (Y2H) [PMID 16189514]; EWSR1 (IP) [PMID 16189514, 16713569]